Osteoglophonic dysplasia
KEGG disease H00443
Also called: Osteoglophonic dwarfism
Category: Congenital malformation

Osteoglophonic dysplasia (OD) or osteoglophonic dwarfism (OGD) is an autosomal dominant disorder that has skeletal phenotypes of craniosynostosis. Missense mutation of FGFR1 has been reported.

[Genes]
  FGFR1 (fibroblast growth factor receptor 1)

[Classification]
  Human diseases in ICD-11 classification > 20 Developmental anomalies > Multiple developmental anomalies or syndromes > LD24  Syndromes with skeletal anomalies as a major feature

[Cross-references]
  ICD-11: LD24.2Y
  MeSH: C536050
  OMIM: 166250

[References]
  Shankar VN et al. Osteoglophonic dysplasia: a case report. J Oral Sci 52:167-71 (2010) doi:10.2334/josnusd.52.167
  Sow AJ et al. Osteoglophonic dysplasia: A 'common' mutation in a rare disease. Clin Genet 78:197-8 (2010) doi:10.1111/j.1399-0004.2010.01382.x
  White KE et al. Mutations that cause osteoglophonic dysplasia define novel roles for FGFR1 in bone elongation. Am J Hum Genet 76:361-7 (2005) doi:10.1086/427956
